# gro (groucho)

Organism: Drosophila melanogaster
Source: DroID transcription factor to gene interactions

Targets from modENCODE-24-JAN-11 (1084):
128up, 5-HT2B, aay, abd-A, Abd-B, abs, Acat2, AcCoAS, Acf, Acsl, ACXD, Adck1, Adgf-A2, ago, ais, Akap200, Akh, Ald1, Aldh7A1, Alh, aln, Alp11, Alp5, alpha-Man-IIa, alphaTub84B,
Ama, Amnionless, amon, AMPdeam, ana1, Ance, Ance-2, Ank2, AnxB10, AOX4, AP-1-2beta, apt, AQP, Arf6, Argk1, Arglu1, Arp53D, Arpc1, Arpc2, Arr2, Art1, Art9, asrij, Ass, ast,
AstA-R2, Atat, Atg1, Atg13, Atg6, ATP6AP2, ATP8B, ATPsynC, aub, aurA, Awh, barr, Bbd, bbx, BCAS2, BckdhA, beg, beta4GalT7, betaTub65B, betaTub97EF, Bgb, BicD, Blimp-1, blot, BobA,
Boh2, bol, bowl, br, Br140, Brd, bru2, Btk, btsz, Bulli, Bx, bys, C15, Ca-alpha1D, Cad89D, CAH9, cana, CAP, Cap-D3, caps, capu, CASK, Ccp84Ae, CCT3, CCT4,
ced-6, Cf2, CG10019, CG10063, CG10089, CG10139, CG10147, CG10208, CG10209, CG10222, CG10237, CG10283, CG10301, CG10307, CG10324, CG10428, CG10479, CG10492, CG10512, CG10514, CG10561, CG10731, CG10738, CG10804, CG10949,
CG10958, CG10962, CG11125, CG11134, CG11158, CG11162, CG11170, CG11251, CG11262, CG11298, CG11357, CG11380, CG11504, CG11619, CG11841, CG11854, CG11883, CG11892, CG11905, CG12128, CG12158, CG12159, CG12253, CG12299, CG12379,
CG12395, CG12402, CG12540, CG12581, CG12826, CG12909, CG12917, CG12948, CG13001, CG13032, CG13038, CG13041, CG13048, CG13056, CG13058, CG13060, CG13114, CG13133, CG13226, CG13284, CG13295, CG13398, CG13426, CG13473, CG13506,
CG13527, CG13538, CG13566, CG13603, CG13606, CG13609, CG13613, CG13622, CG13623, CG13653, CG13667, CG13721, CG13725, CG13733, CG13801, CG13807, CG13840, CG13850, CG13870, CG13931, CG13946, CG14036, CG14111, CG14182, CG14194,
CG14221, CG14294, CG14329, CG14340, CG14424, CG14443, CG14459, CG14502, CG14506, CG14598, CG14613, CG14615, CG14635, CG14641, CG14667, CG14683, CG14718, CG14736, CG14829, CG14834, CG14879, CG14926, CG14947, CG14949, CG14961,
CG14963, CG14974, CG14995, CG15020, CG1503, CG15059, CG15071, CG15096, CG15097, CG15141, CG15142, CG15208, CG15233, CG15279, CG15283, CG15382, CG15404, CG1542, CG15458, CG15459, CG15472, CG15480, CG15525, CG15642, CG15708,
CG15711, CG15725, CG15728, CG15873, CG15876, CG1631, CG1640, CG1677, CG16813, CG16815, CG17047, CG17122, CG17140, CG17154, CG17230, CG17287, CG17343, CG17404, CG17490, CG1750, CG17633, CG17636, CG17650, CG1774, CG17784,
CG17819, CG17944, CG17999, CG1801, CG18048, CG18180, CG18262, CG18368, CG18507, CG18765, CG18788, CG18814, CG18823, CG18870, CG1902, CG2003, CG2059, CG2121, CG2267, CG2493, CG2608, CG2712, CG2765, CG2852, CG2991,
CG30037, CG3008, CG30087, CG30183, CG30195, CG30265, CG30268, CG30271, CG30339, CG30340, CG30377, CG30389, CG30411, CG30458, CG30479, CG30503, CG3081, CG3092, CG31010, CG31086, CG31121, CG31174, CG31251, CG31373, CG31431,
CG31517, CG31546, CG31643, CG31663, CG31698, CG31741, CG31886, CG31897, CG31957, CG32036, CG32102, CG32182, CG32187, CG32188, CG32235, CG32260, CG32407, CG32450, CG3251, CG32576, CG32719, CG32755, CG32815, CG32816, CG33178,
CG33253, CG33285, CG33310, CG3345, CG3349, CG33514, CG33654, CG33695, CG33752, CG33768, CG33769, CG33770, CG33784, CG3407, CG34109, CG34133, CG34155, CG3420, CG34201, CG34222, CG34224, CG34276, CG3434, CG34342, CG34347,
CG3437, CG34393, CG34451, CG34461, CG3500, CG3526, CG3552, CG3558, CG3565, CG3597, CG3631, CG3640, CG3700, CG3708, CG3880, CG3906, CG3909, CG3939, CG3961, CG40486, CG42346, CG42455, CG42458, CG42518, CG42588,
CG42671, CG42674, CG42741, CG43078, CG4363, CG43658, CG43740, CG43861, CG43896, CG4456, CG44838, CG4511, CG4520, CG4619, CG4627, CG4660, CG4669, CG4679, CG4766, CG4820, CG4882, CG4945, CG4951, CG5003, CG5103,
CG5255, CG5382, CG5539, CG5550, CG5662, CG5890, CG5902, CG6026, CG6142, CG6153, CG6184, CG6262, CG6276, CG6283, CG6426, CG6495, CG6508, CG6567, CG6610, CG6614, CG6689, CG6724, CG6805, CG6834, CG6980,
CG7029, CG7049, CG7069, CG7139, CG7164, CG7213, CG7231, CG7272, CG7322, CG7326, CG7378, CG7724, CG7739, CG7755, CG7829, CG7840, CG7884, CG7886, CG7914, CG8001, CG8036, CG8155, CG8160, CG8172, CG8478,
CG8520, CG8526, CG8568, CG8708, CG8774, CG8834, CG8838, CG8891, CG8892, CG8939, CG9117, CG9123, CG9164, CG9168, CG9173, CG9308, CG9312, CG9386, CG9394, CG9416, CG9447, CG9451, CG9471, CG9541, CG9550,
CG9555, CG9577, CG9628, CG9806, CG9849, CG9876, CG9919, CG9961, CG9992, ChAT, CheA75a, CheB42c, cher, CHES-1-like, chic, Chpf, Chs2, Cht2, Ciao1, CIAPIN1, cic, Cirl, ckn, CLS, clt,
cmet, cnc, comm2, Coop, Coq6, corto, Cox10, COX4L, Cpr31A, Cpr57A, Cpr76Ba, CR11235, CrebA, crim, crol, CtBP, CtIP, CtsK2, CtsL2, cu, Cul1, cv-2, Cwc25, cwo, Cyp313a3,
Cyp317a1, Cyp6a13, Cyp6a22, Cyp6d2, Cyp6w1, Dad, DCAF12, defl, Der-2, Diap1, dikar, dmrt93B, Dnz1, dpp, Dpp10, Dr, Drat, drm, drongo, Dscam2, Dscam4, Dtg, dx, Dys, E(spl)m2-BFM,
E(spl)m3-HLH, E(spl)m4-BFM, E(spl)m5-HLH, E(spl)m6-BFM, E(spl)m7-HLH, E(spl)m8-HLH, E(spl)mbeta-HLH, E(spl)mdelta-HLH, e(y)2b, E2f1, E2f2, ear, EbpIII, ect, Ect3, Edem1, eEF1beta, Eglp1, Eglp2, Eglp3, egr, eIF3i, eIF4A, eIF6, Eip75B,
elg1, Elovl7, EMC5, EMC6, ens, Epac, ERp44, esn, Esp, Ets65A, exp, exu, eyg, Faf2, Fatp3, FBgn0001981, FBgn0003328, FBgn0011571, FBgn0013984, FBgn0014002, FBgn0032359, FBgn0032906, FBgn0035411, FBgn0035707, FBgn0038220,
FBgn0039177, FBgn0040625, FBgn0050497, FBgn0051600, FBgn0051713, FBgn0086901, FBgn0260388, FBgn0261548, FBgn0261606, FBgn0263131, FBgn0265988, fdl, Fer1HCH, Fer2LCH, flfl, flr, FMRFa, Fnta, fray, fs(1)M3, Fum2, fz, fz2, Galphaf, Gba1b,
Gbp2, Gbs-76A, gcm2, Gen, gfzf, Gk2, GLaz, GNBP-like3, Gpdh2, gprs, Gr93a, grh, Grip71, grk, grn, Gs1, Gs2, gsb-n, GstD2, GstE12, GstE14, GstT2, GstZ1, gw, Gyc89Db,
gzl, hale, halo, Hayan, hd, heca, hep, Hex-C, Hip14, His3.3A, His4r, Hn, Hnf4, holn1, HP1c, HPS1, Hr38, Hr96, Hrb27C, Hrb98DE, Hsp22, Hsp70Ba, Hsp70Bb, Hsp70Bbb, Hsp70Bc,
hth, HtrA2, I-2, I-t, Ibf1, Idgf1, Ids, Incenp, insb, insc, IntS9, inv, Ip259, Ir51b, Irbp, Irk3, jeb, Jhbp12, jvl, Jwa, kappaB-Ras, kat-60L1, kay, Kaz-m1, kipf,
Klf15, kn, krimp, kumpel, l(1)G0469, l(2)09851, l(2)k05819, l(2)k14505, l(3)72Dp, l(3)neo38, Lac, laf, ldbr, lic, lilli, Lim3, lin-28, LManIII, Lmx1a, lncRNA:CR9284, Lnpk, lok, lqfR, LS2, LTV1,
LysP, lz, Mabi, Madm, MagR, Mal-A1, Mal-A4, Mal-B2, Map60, Marf, mbl, Mbs, Mccc1, Mcm5, Mct1, MED8, MED9, mEFTu1, mei-38, Met75Cb, Mettl2, mgr, mib1, Mical, mip120,
mip130, miple2, mirr, mkg-p, Mlc-c, mlt, Mnt, Mob2, mor, Mpp6, mRpL11, mRpL15, mRpL32, mRpL43, mRpS17, mRpS22, mrt, msl-1, mthl5, Mtpalpha, mwh, Naa30B, Naa80, nac, nahoda,
nau, Ndg, Nep7, Nepl20, neur, nht, NimC2, NimC3, Nin, NiPp1, noc, Nop17l, Nop60B, Nost, Notum, Npc2d, Npc2h, Npl4, Nprl3, Nrt, Nt5b, NTPase, numb, Nup107, Nup75,
nvy, Oatp58Dc, Obp19a, Obp46a, Obp57d, Obp57e, Obp59a, Obp85a, obst-E, oc, Ocho, Octbeta1R, okr, olf413, Or35a, Or49a, Or7a, orb, Orc5, osi, Oxp, oxt, p38c, pAbp, Paip1,
Pak, papi, Pax, Pcif1, pck, PCNA, pcx, Pde1c, pdgy, Pdk1, Pdp1, pea, pes, Pex7, Pgant2, PGRP-LB, ph-p, PH4alphaPV, PHDP, Phk-3, phr6-4, Piezo, pigs, Pink1, Pisd,
PK1-R, PLCXD, Plzf, pnt, pnut, Polr1C, Polr2F, Polr2J, polybromo, Pop1, PpD3, ppk6, prd, Prosalpha5, Prp16, ps, Psi, Ptp61F, Ptpmeg2, puc, pug, put, Pxd, qjt, qtc,
qua, Rab27, Rab32, RabX5, Rac1, ras, RasGAP1, rau, Rcd1, Rcd7, retinin, RfC4, Rfk, Rgk1, Rgl, rgr, Rh5, rho, RhoGAP18B, RhoGAPp190, RhoGEF3, robo1, Roe1, rols, row,
RpL17, RpL23A, RpL27, RpL4, RpL5, RpL6, RpL7A, Rpn1, Rpn2, Rpn9, RpS25, RpS27A, RpS4, RpS6, Rtnl1, rumi, run, rush, S, S-Lap3, S-Lap8, S2P, sac, Samtor, Sap130,
sax, SCCRO, scf, Schip1, Scox, SdhAL, sdt, Sec10, Sec71, Ser8, Sesn, Setd3, SF1, Sf3b3, sgg, Sgt, shep, Shmt, shn, Shrm, sif, sima, Sirt4, Slbp, sll,
SmD2, Smyd3, Snap24, SNCF, SNF4Agamma, snk, so, Sod2, sordd1, sordd2, sosie, sotv, spdo, Spn100A, Spn42Dc, Spn42Dd, Spps, sprt, Spt3, Sr-CIII, Srp19, Srp54k, Sry-alpha, ssp6, Stacl,
stops, STUB1, stumps, stv, Su(H), Su(var)2-10, Sugb, Svil, swa, Syp, t-cup, tacc, Tace, Tailor, tamo, tank, tapas, tara, Taz, TBC1D16, TBC1D5, tbrd-3, Ten-m, Tep3, Thor,
Tie, Tig, tilB, Tim17a1, tio, tj, tkv, Tmem214, Tmtc1, Tmtc4, tna, Torsin, tplus3a, tplus3b, TpnC47D, Tpt, trh, trp, Trs33, Ts, ttk, TTLL4A, TTLL4B, ttm3, ttm50,
Tusp, TwdlJ, TwdlK, TwdlN, TwdlV, UbcE2H, Ude, Ugt35A1, Ugt37A1, Ugt49C1, Ulp1, unc-119, unc-5, upSET, UQCR-11L, Uro, Usp12-46, VAChT, Vha16-5, VhaAC45RP, VhaM9.7-d, vnc, Vps20, vret, wapl,
waw, Wdr82, Wnt4, wntD, x16, XNP, YME1L, zpg, Zwilch
